2-(4-morpholinyl)-8-phenyl-4H-1-benzopyran-4-one (part 8 of 10)
Homo sapiens, Comparative Toxicogenomics Database, MeSH C085911

- 2-(4-morpholinyl)-8-phenyl-4H-1-benzopyran-4-one inhibits the reaction [Nicotine inhibits the reaction [Cisplatin results in increased apoptotic process]], in Tongue, Cell Line, Tumor (PMID 17611077)
- 2-(4-morpholinyl)-8-phenyl-4H-1-benzopyran-4-one inhibits the reaction [Nicotine inhibits the reaction [Etoposide results in increased apoptotic process]], in Bronchi, Epithelial Cells, Cells, Cultured (PMID 12511591)
- 2-(4-morpholinyl)-8-phenyl-4H-1-benzopyran-4-one inhibits the reaction [Nicotine inhibits the reaction [Fluorouracil results in increased apoptotic process]], in Caco-2 Cells (PMID 24095863)
- 2-(4-morpholinyl)-8-phenyl-4H-1-benzopyran-4-one inhibits the reaction [Nicotine inhibits the reaction [Fluorouracil results in increased apoptotic process]], in Colon, Cell Line (PMID 24095863)
- 2-(4-morpholinyl)-8-phenyl-4H-1-benzopyran-4-one inhibits the reaction [Nicotine results in decreased apoptotic process], in Colon, Cell Line (PMID 24095863)
- 2-(4-morpholinyl)-8-phenyl-4H-1-benzopyran-4-one inhibits the reaction [Nicotine results in decreased apoptotic process], in Caco-2 Cells (PMID 24095863)
- 2-(4-morpholinyl)-8-phenyl-4H-1-benzopyran-4-one inhibits the reaction [Oxaliplatin results in increased apoptotic process], in HT29 Cells (PMID 18789402)
- 2-(4-morpholinyl)-8-phenyl-4H-1-benzopyran-4-one inhibits the reaction [palmitoyl glycerol results in increased apoptotic process], in A549 Cells (PMID 37466199)
- 2-(4-morpholinyl)-8-phenyl-4H-1-benzopyran-4-one inhibits the reaction [palmitoyl glycerol results in increased apoptotic process], in Lung, Cell Line, Tumor (PMID 37466199)
- 2-(4-morpholinyl)-8-phenyl-4H-1-benzopyran-4-one inhibits the reaction [Rosiglitazone inhibits the reaction [Glucose results in increased apoptotic process]], in Umbilical Veins, Endothelial Cells, Cell Line (PMID 19767878)
- 2-(4-morpholinyl)-8-phenyl-4H-1-benzopyran-4-one inhibits the reaction [Selenomethionine results in increased apoptotic process], in Lung, Cell Line, Tumor (PMID 20680277)
- 2-(4-morpholinyl)-8-phenyl-4H-1-benzopyran-4-one inhibits the reaction [spiraeoside inhibits the reaction [Glucose results in increased apoptotic process]], in Myocytes, Cardiac, Cell Line, Transformed (PMID 32602595)
- 2-(4-morpholinyl)-8-phenyl-4H-1-benzopyran-4-one inhibits the reaction [tormentic acid inhibits the reaction [Oxygen deficiency results in increased apoptotic process]], in Human Umbilical Vein Endothelial Cells, Cell Line, Transformed (PMID 32298737)
- 2-(4-morpholinyl)-8-phenyl-4H-1-benzopyran-4-one promotes the reaction [Arsenic Trioxide results in increased apoptotic process], in U937 Cells (PMID 14610070)
- 2-(4-morpholinyl)-8-phenyl-4H-1-benzopyran-4-one promotes the reaction [Arsenic Trioxide results in increased apoptotic process], in Bone Marrow, Myeloid Cells, Cell Line, Tumor (PMID 19457607)
- 2-(4-morpholinyl)-8-phenyl-4H-1-benzopyran-4-one promotes the reaction [Arsenic Trioxide results in increased apoptotic process], in Stomach, Cell Line, Tumor (PMID 19457607)
- 2-(4-morpholinyl)-8-phenyl-4H-1-benzopyran-4-one promotes the reaction [Bortezomib promotes the reaction [Sorafenib results in increased apoptotic process]], in Myeloid Progenitor Cells, Cell Line, Tumor (PMID 16985072)
- 2-(4-morpholinyl)-8-phenyl-4H-1-benzopyran-4-one promotes the reaction [Bortezomib results in increased apoptotic process], in Myeloid Progenitor Cells, Cell Line, Tumor (PMID 16985072)
- 2-(4-morpholinyl)-8-phenyl-4H-1-benzopyran-4-one promotes the reaction [Daunorubicin results in increased apoptotic process], in U937 Cells (PMID 10386580)
- 2-(4-morpholinyl)-8-phenyl-4H-1-benzopyran-4-one promotes the reaction [deoxynivalenol results in increased apoptotic process], in Prostate, Epithelial Cells, Cell Line, Transformed (PMID 34677630)
- 2-(4-morpholinyl)-8-phenyl-4H-1-benzopyran-4-one promotes the reaction [fludarabine results in increased apoptotic process], in Jurkat Cells (PMID 15850772)
- 2-(4-morpholinyl)-8-phenyl-4H-1-benzopyran-4-one promotes the reaction [fludarabine results in increased apoptotic process], in U937 Cells (PMID 15850772)
- 2-(4-morpholinyl)-8-phenyl-4H-1-benzopyran-4-one promotes the reaction [Gemcitabine results in increased apoptotic process], in Breast, Cell Line, Tumor (PMID 11278435)
- 2-(4-morpholinyl)-8-phenyl-4H-1-benzopyran-4-one promotes the reaction [Morphine results in increased apoptotic process], in Jurkat Cells (PMID 16529824)
- 2-(4-morpholinyl)-8-phenyl-4H-1-benzopyran-4-one promotes the reaction [olaquindox results in increased apoptotic process], in Hep G2 Cells (PMID 28757460)
- 2-(4-morpholinyl)-8-phenyl-4H-1-benzopyran-4-one promotes the reaction [Oxygen deficiency results in increased apoptotic process], in Human Umbilical Vein Endothelial Cells, Cell Line, Transformed (PMID 32298737)
- 2-(4-morpholinyl)-8-phenyl-4H-1-benzopyran-4-one promotes the reaction [Paclitaxel results in increased apoptotic process], in Prostate, Cell Line, Tumor (PMID 15389810)
- 2-(4-morpholinyl)-8-phenyl-4H-1-benzopyran-4-one promotes the reaction [Paclitaxel results in increased apoptotic process], in Ovary, Cell Line, Tumor (PMID 17404021)
- 2-(4-morpholinyl)-8-phenyl-4H-1-benzopyran-4-one promotes the reaction [Sorafenib promotes the reaction [Bortezomib results in increased apoptotic process]], in Myeloid Progenitor Cells, Cell Line, Tumor (PMID 16985072)
- 2-(4-morpholinyl)-8-phenyl-4H-1-benzopyran-4-one promotes the reaction [Sorafenib results in increased apoptotic process], in Myeloid Progenitor Cells, Cell Line, Tumor (PMID 16985072)
- 2-(4-morpholinyl)-8-phenyl-4H-1-benzopyran-4-one results in increased apoptotic process, in Lymphoid Tissue, Cell Line, Tumor (PMID 17148679)
- 2-(4-morpholinyl)-8-phenyl-4H-1-benzopyran-4-one results in increased apoptotic process, in Mammary Glands, Human, Cell Line, Tumor (PMID 19923913)
- 2-(4-morpholinyl)-8-phenyl-4H-1-benzopyran-4-one results in increased apoptotic process, in Uvea, Cell Line, Tumor (PMID 19661225)
- 2-(4-morpholinyl)-8-phenyl-4H-1-benzopyran-4-one results in increased apoptotic process, in HT29 Cells (PMID 16442704)
- 2-(4-morpholinyl)-8-phenyl-4H-1-benzopyran-4-one results in increased apoptotic process, in Ovary, Cell Line, Tumor (PMID 14755253, 16275998)
- 2-(4-morpholinyl)-8-phenyl-4H-1-benzopyran-4-one results in increased apoptotic process, in Megakaryocytes, Cell Line, Tumor (PMID 14628071)
- 2-(4-morpholinyl)-8-phenyl-4H-1-benzopyran-4-one results in increased apoptotic process, in Lung, Cell Line, Tumor (PMID 14688022)
- 2-(4-morpholinyl)-8-phenyl-4H-1-benzopyran-4-one results in increased apoptotic process, in Salivary Glands, Cell Line, Tumor (PMID 20386985)
- 2-(4-morpholinyl)-8-phenyl-4H-1-benzopyran-4-one results in increased apoptotic process, in Myocytes, Cardiac, Cell Line, Transformed (PMID 30986742)
- 2-(4-morpholinyl)-8-phenyl-4H-1-benzopyran-4-one results in increased apoptotic process, in Prostate, Epithelial Cells, Cell Line, Transformed (PMID 34677630)
- [2-(4-morpholinyl)-8-phenyl-4H-1-benzopyran-4-one results in increased apoptotic process] which results in decreased phosphorylation of AKT1 protein, in Ovary, Cell Line, Tumor (PMID 14755253)
- [2-(4-morpholinyl)-8-phenyl-4H-1-benzopyran-4-one results in increased susceptibility to (1R,3S,3aR,8bS)-3a-(4-Bromophenyl)-6,8-dimethoxy-3-phenyl-2,3,3a,8b-tetrahydro-1H-cyclopenta(b)benzofuran-1,8b-diol] which results in increased apoptotic process, in Foreskin, Fibroblasts, Cell Line (PMID 31028861)
- Boc-D-FMK inhibits the reaction [[fludarabine co-treated with 2-(4-morpholinyl)-8-phenyl-4H-1-benzopyran-4-one] results in increased apoptotic process], in Jurkat Cells (PMID 15850772)
- [Formaldehyde co-treated with 2-(4-morpholinyl)-8-phenyl-4H-1-benzopyran-4-one] results in increased apoptotic process, in Bronchi, Epithelial Cells, Cell Line (PMID 30600586)
- HSPA1A protein inhibits the reaction [[Formaldehyde co-treated with 2-(4-morpholinyl)-8-phenyl-4H-1-benzopyran-4-one] results in increased apoptotic process], in Bronchi, Epithelial Cells, Cell Line (PMID 30600586)
- MAP2K1 protein inhibits the reaction [[2-(4-morpholinyl)-8-phenyl-4H-1-benzopyran-4-one co-treated with fludarabine] results in increased apoptotic process], in Jurkat Cells (PMID 15850772)
- pyrazolanthrone inhibits the reaction [[fludarabine co-treated with 2-(4-morpholinyl)-8-phenyl-4H-1-benzopyran-4-one] results in increased apoptotic process], in Jurkat Cells (PMID 15850772)
- [SB 203580 co-treated with 2-(4-morpholinyl)-8-phenyl-4H-1-benzopyran-4-one] inhibits the reaction [Cadmium results in increased apoptotic process], in Embryonic Stem Cells, Myocytes, Cardiac, Cells, Cultured (PMID 29993192)
- [TNFSF10 protein co-treated with 2-(4-morpholinyl)-8-phenyl-4H-1-benzopyran-4-one] results in increased apoptotic process, in Hepatocytes, Cell Line, Tumor (PMID 19261616)
- Tretinoin promotes the reaction [2-(4-morpholinyl)-8-phenyl-4H-1-benzopyran-4-one results in increased apoptotic process], in Megakaryocytes, Cell Line, Tumor (PMID 14628071)
- 2-(4-morpholinyl)-8-phenyl-4H-1-benzopyran-4-one inhibits the reaction [kahweol inhibits the reaction [Hydrogen Peroxide results in decreased ATP biosynthetic process]], in Neurons, Cell Line, Tumor, Mitochondria (PMID 31306736)
- [2-(4-morpholinyl)-8-phenyl-4H-1-benzopyran-4-one co-treated with Benzo(a)pyrene] results in increased autophagosome assembly, in Hepatocytes, Cell Line (PMID 30726812)
- 2-(4-morpholinyl)-8-phenyl-4H-1-benzopyran-4-one results in increased autophagosome assembly, in Hepatocytes, Cell Line (PMID 30726812)
- 2-(4-morpholinyl)-8-phenyl-4H-1-benzopyran-4-one results in increased autophagy, in Mammary Glands, Human, Cell Line, Tumor (PMID 21233418)
- 2-(4-morpholinyl)-8-phenyl-4H-1-benzopyran-4-one inhibits the reaction [Cadmium affects cardiac muscle cell action potential], in Embryonic Stem Cells, Myocytes, Cardiac, Cells, Cultured (PMID 29993192)
- 2-(4-morpholinyl)-8-phenyl-4H-1-benzopyran-4-one inhibits the reaction [27-hydroxycholesterol results in decreased cell-cell fusion], in Trophoblasts, Cells, Cultured (PMID 38180513)
- 2-(4-morpholinyl)-8-phenyl-4H-1-benzopyran-4-one inhibits the reaction [[Lipopolysaccharides results in increased cell-cell signaling via exosome] which results in increased expression of HIF1A protein], in Bronchi, Epithelial Cells, Cell Line, Transformed (PMID 34978009)
- 2-(4-morpholinyl)-8-phenyl-4H-1-benzopyran-4-one inhibits the reaction [[Lipopolysaccharides results in increased cell-cell signaling via exosome] which results in increased expression of VEGFA protein], in Bronchi, Epithelial Cells, Cell Line, Transformed (PMID 34978009)
- 2-(4-morpholinyl)-8-phenyl-4H-1-benzopyran-4-one inhibits the reaction [[sodium arsenite results in increased abundance of Arsenic] which results in increased cell chemotaxis], in PC-3 Cells (PMID 39818140)
- 2-(4-morpholinyl)-8-phenyl-4H-1-benzopyran-4-one inhibits the reaction [[sodium arsenite results in increased abundance of Arsenic] which results in increased cell chemotaxis], in Prostate, Cell Line, Tumor (PMID 39818140)
- 2-(4-morpholinyl)-8-phenyl-4H-1-benzopyran-4-one results in decreased cell chemotaxis, in PC-3 Cells (PMID 39818140)
- 2-(4-morpholinyl)-8-phenyl-4H-1-benzopyran-4-one results in decreased cell chemotaxis, in Prostate, Cell Line, Tumor (PMID 39818140)
- [2-(4-morpholinyl)-8-phenyl-4H-1-benzopyran-4-one co-treated with Sulindac] results in decreased cell cycle, in Pancreas, Cell Line, Tumor (PMID 12654560)
- 2-(4-morpholinyl)-8-phenyl-4H-1-benzopyran-4-one inhibits the reaction [Arsenic Trioxide results in decreased cell cycle], in Stomach, Cell Line, Tumor (PMID 19457607)
- 2-(4-morpholinyl)-8-phenyl-4H-1-benzopyran-4-one results in decreased cell cycle, in Lymphoid Tissue, Cell Line, Tumor (PMID 17148679)
- 2-(4-morpholinyl)-8-phenyl-4H-1-benzopyran-4-one results in decreased cell cycle, in Ovary, Cell Line, Tumor (PMID 16275998)
- 2-(4-morpholinyl)-8-phenyl-4H-1-benzopyran-4-one affects the reaction [ARL6IP5 protein affects the reaction [Paraquat results in increased cell death]], in Neurons, Cell Line, Tumor (PMID 28428137)
- 2-(4-morpholinyl)-8-phenyl-4H-1-benzopyran-4-one inhibits the reaction [Cadmium Chloride results in increased cell death], in Kidney Tubules, Proximal, Epithelial Cells, Cell Line (PMID 25118938)
- 2-(4-morpholinyl)-8-phenyl-4H-1-benzopyran-4-one inhibits the reaction [gomesin results in increased cell death], in Cell Line, Tumor (PMID 20433817)
- 2-(4-morpholinyl)-8-phenyl-4H-1-benzopyran-4-one inhibits the reaction [rutecarpine inhibits the reaction [tert-Butylhydroperoxide results in increased cell death]], in Hep G2 Cells (PMID 28025122)
- 2-(4-morpholinyl)-8-phenyl-4H-1-benzopyran-4-one inhibits the reaction [salvin inhibits the reaction [Pyruvaldehyde results in increased cell death]], in Bone Marrow, Cell Line, Tumor (PMID 26577515)
- [2-(4-morpholinyl)-8-phenyl-4H-1-benzopyran-4-one results in increased susceptibility to Doxorubicin] which results in increased cell death, in MCF-7 Cells (PMID 28987325)
- [2-(4-morpholinyl)-8-phenyl-4H-1-benzopyran-4-one co-treated with Gemcitabine] affects cell growth, in Bone and Bones, Cell Line, Tumor (PMID 29782821)
- 2-(4-morpholinyl)-8-phenyl-4H-1-benzopyran-4-one inhibits the reaction [Biological Products results in decreased cell growth], in K562 Cells (PMID 30465897)
- 2-(4-morpholinyl)-8-phenyl-4H-1-benzopyran-4-one inhibits the reaction [Duloxetine Hydrochloride inhibits the reaction [Rotenone results in increased cell growth]], in Neurons, Cell Line, Tumor (PMID 29134401)
- 2-(4-morpholinyl)-8-phenyl-4H-1-benzopyran-4-one inhibits the reaction [nobiletin inhibits the reaction [Hydrogen Peroxide results in decreased cell growth]], in Retinal Pigment Epithelium, Cell Line, Transformed (PMID 29687528)
- 2-(4-morpholinyl)-8-phenyl-4H-1-benzopyran-4-one promotes the reaction [kahweol results in decreased cell growth], in Breast, Cell Line, Tumor (PMID 30205135)
- 2-(4-morpholinyl)-8-phenyl-4H-1-benzopyran-4-one results in decreased cell growth, in Breast, Cell Line, Tumor (PMID 30205135)
- kahweol promotes the reaction [2-(4-morpholinyl)-8-phenyl-4H-1-benzopyran-4-one results in decreased cell growth], in Breast, Cell Line, Tumor (PMID 30205135)
- 2-(4-morpholinyl)-8-phenyl-4H-1-benzopyran-4-one inhibits the reaction [bisphenol A results in increased cell migration], in Ovary, Cell Line, Tumor (PMID 24997338)
- 2-(4-morpholinyl)-8-phenyl-4H-1-benzopyran-4-one inhibits the reaction [Cadmium results in increased cell migration], in Bronchi, Epithelial Cells, Cell Line (PMID 22884995)
- 2-(4-morpholinyl)-8-phenyl-4H-1-benzopyran-4-one inhibits the reaction [Estradiol results in increased cell migration], in Ovary, Cell Line, Tumor (PMID 24997338)
- 2-(4-morpholinyl)-8-phenyl-4H-1-benzopyran-4-one promotes the reaction [Resveratrol results in increased cell migration], in Connective Tissue, Cell Line, Tumor (PMID 23229870)
- 2-(4-morpholinyl)-8-phenyl-4H-1-benzopyran-4-one results in decreased cell migration, in Breast, Cell Line, Tumor (PMID 24122885)
- 2-(4-morpholinyl)-8-phenyl-4H-1-benzopyran-4-one results in increased cell migration, in Cell Line, Tumor (PMID 19661304)
- [2-(4-morpholinyl)-8-phenyl-4H-1-benzopyran-4-one co-treated with Carboplatin] results in decreased cell population proliferation (PMID 16275998)
- 2-(4-morpholinyl)-8-phenyl-4H-1-benzopyran-4-one inhibits the reaction [ANGPT2 protein results in increased cell population proliferation], in Endometrium, Microvessels, Endothelial Cells (PMID 31838054)
- 2-(4-morpholinyl)-8-phenyl-4H-1-benzopyran-4-one inhibits the reaction [[Arsenic Trioxide results in increased DNA replication] which results in increased cell population proliferation], in Hepatocytes, Cell Line (PMID 35714947)
- 2-(4-morpholinyl)-8-phenyl-4H-1-benzopyran-4-one inhibits the reaction [baicalin inhibits the reaction [oxophenylarsine results in decreased cell population proliferation]], in HaCaT Cells (PMID 38865859)
- 2-(4-morpholinyl)-8-phenyl-4H-1-benzopyran-4-one inhibits the reaction [bisphenol A results in increased cell population proliferation], in Trophoblasts, Cell Line, Tumor (PMID 32028606)
- 2-(4-morpholinyl)-8-phenyl-4H-1-benzopyran-4-one inhibits the reaction [BRAF protein mutant form results in increased cell population proliferation], in Uvea, Cell Line, Tumor (PMID 19661225)
- 2-(4-morpholinyl)-8-phenyl-4H-1-benzopyran-4-one inhibits the reaction [cadmium acetate results in decreased cell population proliferation], in Nasal Septum, Cell Line, Tumor (PMID 21787718)
- 2-(4-morpholinyl)-8-phenyl-4H-1-benzopyran-4-one inhibits the reaction [carvacrol results in increased cell population proliferation], in HaCaT Cells (PMID 32535744)
- 2-(4-morpholinyl)-8-phenyl-4H-1-benzopyran-4-one inhibits the reaction [cyanoginosin LR results in increased cell population proliferation], in Liver, Cell Line (PMID 26506538)
- 2-(4-morpholinyl)-8-phenyl-4H-1-benzopyran-4-one inhibits the reaction [glycine-extended gastrin 17 results in increased cell population proliferation], in HT29 Cells (PMID 16442704)
- 2-(4-morpholinyl)-8-phenyl-4H-1-benzopyran-4-one inhibits the reaction [hexabromocyclododecane inhibits the reaction [Cisplatin results in decreased cell population proliferation]], in Hep G2 Cells (PMID 24960055)
- 2-(4-morpholinyl)-8-phenyl-4H-1-benzopyran-4-one inhibits the reaction [hexabromocyclododecane inhibits the reaction [Cisplatin results in decreased cell population proliferation]], in Hepatocytes, Cell Line, Tumor (PMID 24960055)
- 2-(4-morpholinyl)-8-phenyl-4H-1-benzopyran-4-one inhibits the reaction [IL2 protein results in increased cell population proliferation], in T-Lymphocytes, Cell Line, Tumor (PMID 15778701)
- 2-(4-morpholinyl)-8-phenyl-4H-1-benzopyran-4-one inhibits the reaction [Oligopeptides analog results in decreased cell population proliferation], in Neuroglia, Cell Line, Tumor (PMID 24875536)
- 2-(4-morpholinyl)-8-phenyl-4H-1-benzopyran-4-one inhibits the reaction [palmitoyl glycerol results in decreased cell population proliferation], in A549 Cells (PMID 37466199)
- 2-(4-morpholinyl)-8-phenyl-4H-1-benzopyran-4-one inhibits the reaction [palmitoyl glycerol results in decreased cell population proliferation], in Lung, Cell Line, Tumor (PMID 37466199)
- 2-(4-morpholinyl)-8-phenyl-4H-1-benzopyran-4-one inhibits the reaction [Polychlorinated Biphenyls inhibits the reaction [Cisplatin results in decreased cell population proliferation]], in Hep G2 Cells (PMID 24960055)
- 2-(4-morpholinyl)-8-phenyl-4H-1-benzopyran-4-one inhibits the reaction [Polychlorinated Biphenyls inhibits the reaction [Cisplatin results in decreased cell population proliferation]], in Hepatocytes, Cell Line, Tumor (PMID 24960055)
- 2-(4-morpholinyl)-8-phenyl-4H-1-benzopyran-4-one inhibits the reaction [salvin inhibits the reaction [Oxidopamine results in decreased cell population proliferation]], in Neurons, Cell Line, Tumor (PMID 25271104)
- 2-(4-morpholinyl)-8-phenyl-4H-1-benzopyran-4-one inhibits the reaction [Tetrachlorodibenzodioxin results in increased cell population proliferation], in Fetus, Palate, Epithelial Cells, Cells, Cultured (PMID 27312872)
- 2-(4-morpholinyl)-8-phenyl-4H-1-benzopyran-4-one inhibits the reaction [thorium nitrate analog results in increased cell population proliferation], in Hep G2 Cells (PMID 24462957)
- 2-(4-morpholinyl)-8-phenyl-4H-1-benzopyran-4-one inhibits the reaction [Trichloroethylene results in increased cell population proliferation], in Embryonic Stem Cells, Cell Line (PMID 34896440)
- 2-(4-morpholinyl)-8-phenyl-4H-1-benzopyran-4-one promotes the reaction [chrysophanic acid results in decreased cell population proliferation], in Breast, Cell Line, Tumor (PMID 30300626)
- 2-(4-morpholinyl)-8-phenyl-4H-1-benzopyran-4-one promotes the reaction [chrysophanic acid results in decreased cell population proliferation], in MCF-7 Cells (PMID 30300626)
- 2-(4-morpholinyl)-8-phenyl-4H-1-benzopyran-4-one promotes the reaction [hexabromocyclododecane inhibits the reaction [Cisplatin results in decreased cell population proliferation]], in Hepatocytes, Cell Line, Tumor (PMID 24960055)
- 2-(4-morpholinyl)-8-phenyl-4H-1-benzopyran-4-one promotes the reaction [oenothein B results in decreased cell population proliferation], in A549 Cells (PMID 30452899)
- 2-(4-morpholinyl)-8-phenyl-4H-1-benzopyran-4-one promotes the reaction [Polychlorinated Biphenyls inhibits the reaction [Cisplatin results in decreased cell population proliferation]], in Hepatocytes, Cell Line, Tumor (PMID 24960055)
- 2-(4-morpholinyl)-8-phenyl-4H-1-benzopyran-4-one promotes the reaction [Ritonavir results in decreased cell population proliferation], in Ovary, Cell Line, Tumor (PMID 19386116)
- 2-(4-morpholinyl)-8-phenyl-4H-1-benzopyran-4-one promotes the reaction [Sulindac results in decreased cell population proliferation], in Pancreas, Cell Line, Tumor (PMID 12654560)
- 2-(4-morpholinyl)-8-phenyl-4H-1-benzopyran-4-one results in decreased cell population proliferation, in T-Lymphocytes, Cells, Cultured (PMID 15778701)
- 2-(4-morpholinyl)-8-phenyl-4H-1-benzopyran-4-one results in decreased cell population proliferation, in Uvea, Cell Line, Tumor (PMID 19661225)
- 2-(4-morpholinyl)-8-phenyl-4H-1-benzopyran-4-one results in decreased cell population proliferation, in Human Umbilical Vein Endothelial Cells (PMID 17313857)
- 2-(4-morpholinyl)-8-phenyl-4H-1-benzopyran-4-one results in decreased cell population proliferation, in Mammary Glands, Human, Cell Line, Tumor (PMID 21233418)
- 2-(4-morpholinyl)-8-phenyl-4H-1-benzopyran-4-one results in decreased cell population proliferation, in Granulocyte Precursor Cells, Tumor Cells, Cultured (PMID 14628071)
- 2-(4-morpholinyl)-8-phenyl-4H-1-benzopyran-4-one results in decreased cell population proliferation, in Blood, Cell Line, Tumor (PMID 24930440)
- 2-(4-morpholinyl)-8-phenyl-4H-1-benzopyran-4-one results in decreased cell population proliferation, in Jurkat Cells (PMID 24930440)
- 2-(4-morpholinyl)-8-phenyl-4H-1-benzopyran-4-one results in decreased cell population proliferation, in HCT116 Cells (PMID 25945059)
- 2-(4-morpholinyl)-8-phenyl-4H-1-benzopyran-4-one results in decreased cell population proliferation, in HT29 Cells (PMID 25945059)
- 2-(4-morpholinyl)-8-phenyl-4H-1-benzopyran-4-one results in decreased cell population proliferation, in MCF-7 Cells (PMID 30300626)
- 2-(4-morpholinyl)-8-phenyl-4H-1-benzopyran-4-one results in decreased cell population proliferation, in Breast, Cell Line, Tumor (PMID 30300626)
- [2-(4-morpholinyl)-8-phenyl-4H-1-benzopyran-4-one results in decreased DNA replication] which results in decreased cell population proliferation, in Hepatocytes, Cell Line (PMID 35714947)
- [2-(4-morpholinyl)-8-phenyl-4H-1-benzopyran-4-one results in increased susceptibility to Sirolimus] which results in decreased cell population proliferation, in Uvea, Cell Line, Tumor (PMID 19661225)
- [2-(4-morpholinyl)-8-phenyl-4H-1-benzopyran-4-one results in increased susceptibility to Sorafenib] which results in decreased cell population proliferation, in Uvea, Cell Line, Tumor (PMID 19661225)
- [2-(4-morpholinyl)-8-phenyl-4H-1-benzopyran-4-one results in increased susceptibility to U 0126] which results in decreased cell population proliferation, in Uvea, Cell Line, Tumor (PMID 19661225)
- [2-(4-morpholinyl)-8-phenyl-4H-1-benzopyran-4-one results in increased susceptibility to Vemurafenib] which results in decreased cell population proliferation, in Skin, Cell Line, Tumor (PMID 26790143)
- [2-(4-morpholinyl)-8-phenyl-4H-1-benzopyran-4-one results in increased susceptibility to Vemurafenib] which results in increased cell population proliferation, in Skin, Cell Line, Tumor (PMID 26790143)
- Arsenic Trioxide inhibits the reaction [[2-(4-morpholinyl)-8-phenyl-4H-1-benzopyran-4-one results in decreased DNA replication] which results in decreased cell population proliferation], in Hepatocytes, Cell Line (PMID 35714947)
- Arsenic Trioxide promotes the reaction [2-(4-morpholinyl)-8-phenyl-4H-1-benzopyran-4-one results in decreased cell population proliferation], in HCT116 Cells (PMID 25945059)
- Arsenic Trioxide promotes the reaction [2-(4-morpholinyl)-8-phenyl-4H-1-benzopyran-4-one results in decreased cell population proliferation], in HT29 Cells (PMID 25945059)
- [Sirolimus co-treated with 2-(4-morpholinyl)-8-phenyl-4H-1-benzopyran-4-one] results in decreased cell population proliferation, in T-Lymphocytes, Cells, Cultured (PMID 15778701)
- [Wortmannin co-treated with 2-(4-morpholinyl)-8-phenyl-4H-1-benzopyran-4-one] inhibits the reaction [palmitoyl glycerol results in decreased cell population proliferation], in A549 Cells (PMID 37466199)
- [Wortmannin co-treated with 2-(4-morpholinyl)-8-phenyl-4H-1-benzopyran-4-one] inhibits the reaction [palmitoyl glycerol results in decreased cell population proliferation], in Lung, Cell Line, Tumor (PMID 37466199)
- 2-(4-morpholinyl)-8-phenyl-4H-1-benzopyran-4-one affects the reaction [Sijunzi decoction affects cellular metabolic process], in HCT116 Cells (PMID 36343798)
- 2-(4-morpholinyl)-8-phenyl-4H-1-benzopyran-4-one affects the reaction [Sijunzi decoction affects cellular metabolic process], in Intestine, Large, Cell Line, Tumor (PMID 36343798)
- [2-(4-morpholinyl)-8-phenyl-4H-1-benzopyran-4-one affects the susceptibility to FAS protein] which affects cellular metabolic process, in Hep G2 Cells (PMID 31445927)
- 2-(4-morpholinyl)-8-phenyl-4H-1-benzopyran-4-one inhibits the reaction [Acetylcysteine inhibits the reaction [Hydrogen Peroxide results in decreased cellular metabolic process]], in Retinal Pigment Epithelium, Cell Line (PMID 31157476)
- 2-(4-morpholinyl)-8-phenyl-4H-1-benzopyran-4-one inhibits the reaction [baicalin inhibits the reaction [oxophenylarsine results in decreased cellular metabolic process]], in HaCaT Cells (PMID 38865859)
- 2-(4-morpholinyl)-8-phenyl-4H-1-benzopyran-4-one inhibits the reaction [bisphenol AF results in increased cellular metabolic process], in MCF-7 Cells (PMID 31059536)
- 2-(4-morpholinyl)-8-phenyl-4H-1-benzopyran-4-one inhibits the reaction [bisphenol AF results in increased cellular metabolic process], in Mammary Glands, Human, Cell Line, Tumor (PMID 31059536)
- 2-(4-morpholinyl)-8-phenyl-4H-1-benzopyran-4-one inhibits the reaction [euscaphic acid inhibits the reaction [Oxygen deficiency results in decreased cellular metabolic process]], in Human Umbilical Vein Endothelial Cells, Cell Line, Transformed (PMID 32298737)
- 2-(4-morpholinyl)-8-phenyl-4H-1-benzopyran-4-one inhibits the reaction [kahweol inhibits the reaction [Hydrogen Peroxide results in decreased cellular metabolic process]], in Neurons, Cell Line, Tumor (PMID 31306736)
- 2-(4-morpholinyl)-8-phenyl-4H-1-benzopyran-4-one inhibits the reaction [luteolin-7-glucoside inhibits the reaction [Hydrogen Peroxide results in decreased cellular metabolic process]], in Retinal Pigment Epithelium, Cell Line (PMID 31157476)
- 2-(4-morpholinyl)-8-phenyl-4H-1-benzopyran-4-one inhibits the reaction [Nicotine results in increased cellular metabolic process], in Hep G2 Cells (PMID 34171359)
- 2-(4-morpholinyl)-8-phenyl-4H-1-benzopyran-4-one inhibits the reaction [N-(oxo-5,6-dihydrophenanthridin-2-yl)-N,N-dimethylacetamide hydrochloride inhibits the reaction [Paclitaxel results in decreased cellular metabolic process]], in Urinary Bladder, Cell Line, Tumor (PMID 19426673)
